D-glycero-alpha-D-manno-Heptose 1,7-bisphosphate
KEGG compound C19879

Properties:
  Formula: C7H16O13P2
  Exact mass: 370.0066
  Mol weight: 370.14

Reactions:
  D-glycero-alpha-D-manno-Heptose 7-phosphate + ATP <=> D-glycero-alpha-D-manno-Heptose 1,7-bisphosphate + ADP (R09770, EC 2.7.1.168)
  D-glycero-alpha-D-manno-Heptose 1,7-bisphosphate + H2O <=> D-glycero-alpha-D-manno-Heptose 1-phosphate + Orthophosphate (R09771, EC 3.1.3.83)

Pathways:
  O-Antigen nucleotide sugar biosynthesis (map00541)
  Metabolic pathways (map01100)
  Biosynthesis of nucleotide sugars (map01250)

Modules:
  GDP-DDmanHep biosynthesis, sedoheptulose-7P => GDP-DDmanHep (M01028)

Cross-references:
  PubChem: 135626345
